Pathway figure: Oxytropis falcata bunge extract combined with black soybean oil ameliorates DNCB-induced atopic dermatitis-like skin inflammation
Paper: Oxytropis falcata bunge extract combined with black soybean oil ameliorates DNCB-induced atopic dermatitis-like skin inflammation. Rupei Chen, et al. Front Pharmacol. 2025;16(NA). PMC12222062, F8
Text mining of the figure suggests these Homo sapiens genes: IL4, CCL27, CYSLTR1, HDAC3

Caption: OFE, BSO, and OFE + BSO alleviate AD by inhibiting inflammatory factors and HDAC3/NF-κB signalling pathway
